2-alpha-D-Glucosyl-D-glucose (cpd11218) in ModelSEED biochemistry

formula C12H22O11, charge 0, mass 342.0; SMILES OC[C@H]1O[C@H](O[C@H]2C(O)O[C@H](CO)[C@@H](O)[C@@H]2O)[C@H](O)[C@@H](O)[C@@H]1O; InChIKey HIWPGCMGAMJNRG-CQUJWQHSSA-N

Synonyms: 2-O-alpha-D-glucopyranosyl-D-glucopyranose; 2-alpha-D-glucosyl-alpha-D-glucose; CPD-16569; alpha-D-Glc-(1->2)-D-Glc; alpha-D-glucopyranosyl-( 1->2)-D-glucopyranose; alpha-D-glucopyranosyl-( 1->2)-alpha-D-glucopyranose; alpha-D-glucopyranosyl-(1->2)-D-glucopyranose; alpha-D-glucosyl-(1->2)-D-glucose

KEGG C15548; MetaCyc ALPHA-KOJIBIOSE, CPD-16569; ChEBI 142460

Consumed in:
- Phosphate + 2-alpha-D-Glucosyl-D-glucose <=> D-Glucose + beta-D-Glucose 1-phosphate (rxn05025, EC 2.4.1.230)
- Phosphate + 2-alpha-D-Glucosyl-D-glucose <=> beta-D-Glucose + beta-D-Glucose 1-phosphate (rxn15664, EC 2.4.1.230)
- Phosphate + 2-alpha-D-Glucosyl-D-glucose <=> beta-D-Glucose 1-phosphate + alpha-D-Glucose (rxn15665, EC 2.4.1.230)
- H2O + 2-alpha-D-Glucosyl-D-glucose => D-Glucose + alpha-D-Glucose (rxn56603)
- H2O + 2-alpha-D-Glucosyl-D-glucose => D-Glucose + beta-D-Glucose (rxn59856)